D-galactose degradation II

Organisms with evidence: Pseudomonas fluorescens, Ensifer meliloti
Source: MetaCyc
The source copy stores no step order; order and directions below are inferred from shared metabolites.

Steps:
1. D-galactopyranose + NAD+ => D-galactono-1,4-lactone + NADH + H+ (EC 1.1.1.48; GALACTODEHYDROG-RXN)
   enzyme: D-galactose dehydrogenase, gene not recorded
   enzyme: D-galactose dehydrogenase [Pseudomonas fluorescens], encoded by gal (P11886)
   enzyme: galactose dehydrogenase, gene not recorded; activated by D-fucose (allosteric)
   enzyme: galactose dehydrogenase [Sinorhizobium meliloti], encoded by gal (Q92QY5)
2. D-galactono-1,4-lactone + H2O => D-galactonate + H+ (EC 3.1.1.25; GALACTONOLACTONASE-RXN)
   enzyme: D-galactono-γ-lactonase, gene not recorded
   enzyme: lactonase, gene not recorded

Genes (1): gal

Identifier: GALDEG-PWY
Synonyms: De Ley-Doudoroff pathway
Pathway class: Galactose Degradation
Expected taxonomic range: Pseudomonadota
Key reactions: D-galactose dehydrogenase
